CPD-18683 (cpd36239) in ModelSEED biochemistry

formula C99H177O18R6, charge 0; SMILES *CCCCCCCCCCCCC[C@@H](*)C[C@@H](C)C[C@@H](C)C[C@@H](C)C(=O)O[C@H](CCCCCCCCCCCCC*c1ccc(O[C@@H]2O[C@@H](C)[C@H](O)[C@@H](O[C@@H]3O[C@@H](C)[C@H](O)[C@@H](O[C@@H]4O[C@@H](C)[C@@H](O)[C@@H](O)[C@@H]4OC)[C@H]3O)[C@H]2OC)cc1)C[C@@H](CCCC[C@H](C)[C@@H](C*)OC)OC(=O)[C@H](C)C[C@H](C)C[C@H](C)C[C@H](*)CCCCCCCCCCCCC*

Synonyms: a [2-O-methyl-alpha-L-fucopyranosyl-(1->3)-alpha-L-rhamnopyranosyl-(1->3)-2-O-methyl-alpha-L-rhamnopyranosyl] dimycocerosyl phenol-phthiocerol

MetaCyc CPD-18683

Formed in:
- S-Adenosyl-L-methionine + CPD-18682 <=> S-Adenosyl-homocysteine + H+ + CPD-18683 (rxn46840)
Consumed in:
- S-Adenosyl-L-methionine + CPD-18683 <=> S-Adenosyl-homocysteine + H+ + CPD-18684 (rxn41281, EC 2.1.1.M15)